Organism: Escherichia coli K-12 MG1655
Source: RegulonDB 14.5
Regulator type: transcription factor
Targets: 3 genes (1 activated, 2 repressed, 0 both)
Site symmetry: inverted-repeat

Regulated transcription units and genes:
- intA: intA, CP4-57 prophage; integrase IntA
    activator; weak evidence (gene expression analysis). PMID 7511582
- phoBR (promoter phoBp, sigma70): phoB, DNA-binding transcriptional dual regulator PhoB; phoR, sensor histidine kinase PhoR
    repressor; weak evidence (gene expression analysis). PMID 34668292

Regulon: AlpA regulon
AlpA is a transcriptional regulator of intA expression . It is part of the CP4-57 cryptic prophage that is similar to bacteriophage P4 . AlpA is also involved in the negative regulation of cell persister resuscitation alpA was first identified as a multicopy suppressor of lon mutants that leads to the expression of an alternative Lon protease activity named Alp . AlpA expression leads to increased synthesis of IntA, which results in excision of the CP4-57 cryptic prophage. The excision inactivates the gene upstream of intA, ssrA, encoding |FRAME: SSRA-RNA| . Expression of alpA increases 6.5-fold upon deletion of tqsA; alpA expression may thus be involved in biofilm formation . CP4-57: "cryptic P4-like prophage at min 57" AlpA: "alternative Lon protease".
Encoded by: alpA
Also called: AlpA
Active forms: AlpA
